Ortholog: methylglutamate dehydrogenase subunit B
KEGG ortholog K22085
Symbol: mgdB
EC: 1.5.99.5

[Reactions catalysed]
  N-Methyl-L-glutamate + Acceptor + H2O <=> L-Glutamate + Formaldehyde + Reduced acceptor (R00609)

[Pathways]
  Methane metabolism (map00680)
  Metabolic pathways (map01100)
  Microbial metabolism in diverse environments (map01120)

[Functional classification]
  Enzymes > 1. Oxidoreductases > 1.5  Acting on the CH-NH group of donors > 1.5.99  With unknown physiological acceptors > 1.5.99.5  methylglutamate dehydrogenase

[Cross-references]
  COG: COG4311
  GO: 0050099

[References]
  Gruffaz C et al. Genes of the N-methylglutamate pathway are essential for growth of Methylobacterium extorquens DM4 with monomethylamine. Appl Environ Microbiol 80:3541-50 (2014) doi:10.1128/AEM.04160-13
